Pathway figure: Transcriptional regulatory network of leaf senescence regulated by light signaling
Paper: Light-Mediated Regulation of Leaf Senescence. Yasuhito Sakuraba. Int J Mol Sci. 2021 Apr;22(7):3291. PMC8037705, F2
Candidate Homo sapiens genes, from OCR of the figure and alias matching: ELF3, ELF4, CCS

Caption: Transcriptional regulatory network of leaf senescence regulated by light signaling. Under red light, PIF4 and PIF5 are degraded through a phyB-mediated proteasomal degradation pathway, leading to the inactivation of PIF-dependent promotion of leaf senescence. In darkness, however, phyB exists in the inactive Pr state, which allows PIF4 and PIF5 to activate the expression of ETHYLENE INSENSITIVE3 (EIN3), ABSCISIC ACID INSENSITIVE 5 (ABI5), and ENHANCED EM LEVEL (EEL). Then PIFs, together with EIN3, ABI5, and EEL, form a feedforward loop to activate the expression of ORE1. Among the proteins that act downstream of PIF4 and PIF5, ORE1 is involved in feedforward loops that activate genes, encoding chlorophyll degradation enzymes, repressing GOLDEN2-LIKE (GLK) genes, which encode transcriptional activators of photosynthesis and chlorophyll biosynthesis-related genes. In the circadian oscillator, the EARLY FLOWERING3 (ELF3)–ELF4–LUX evening complex (EC) represses the expression of PIF4 and PIF5 as well as that of MYC2, which encodes a key TF involved in jasmonate signaling, while CIRCADIAN CLOCK ASSOCIATED 1 (CCA1), a core component of the circadian oscillator, activates the expression of GLK genes and represses the expression of ORE1. WRKY6, which encodes a senescence-associated WRKY TF, is negatively and positively regulated by phyA- and phyB-mediated signaling pathways, respectively. Solid lines indicate direct regulation, while dashed lines indicate indirect regulation. CCGs, chlorophyll catabolic genes; PGs, photosynthesis genes; CBGs, chlorophyll biosynthetic genes.
